E6
Human papillomavirus type 18, UbiBrowser, known E3 ligase substrates

E3 family: Other

Substrates (1):
- KDM5C: PMID 25231954
